UDP-N-acetylglucosamine 1-carboxyvinyltransferase
KEGG ortholog K00790
Symbol: murA
EC: 2.5.1.7

[Reactions catalysed]
- Phosphoenolpyruvate + UDP-N-acetyl-alpha-D-glucosamine <=> UDP-N-acetyl-3-(1-carboxyvinyl)-D-glucosamine + Orthophosphate (R00660)

[Pathways]
- Amino sugar and nucleotide sugar metabolism (map00520)
- Peptidoglycan biosynthesis (map00550)
- Metabolic pathways (map01100)
- Biosynthesis of nucleotide sugars (map01250)

[Modules]
- UDP-MurNAc biosynthesis, Fru-6P => UDP-MurNAc (M00995)

[Functional classification]
- KEGG Orthology (KO) > Brite Hierarchies > Protein families: metabolism > Peptidoglycan biosynthesis and degradation proteins
- Enzymes > 2. Transferases > 2.5  Transferring alkyl or aryl groups, other than methyl groups > 2.5.1  Transferring alkyl or aryl groups, other than methyl groups (only sub-subclass identified to date) > 2.5.1.7  UDP-N-acetylglucosamine 1-carboxyvinyltransferase
- Peptidoglycan biosynthesis and degradation proteins > Precursor biosynthesis > Transferase/Dehydrogenase

[Genes in model organisms]
- Escherichia coli K-12 MG1655: murA
- Bacillus subtilis subsp. subtilis 168: murAA, murAB
- Mycobacterium tuberculosis H37Rv: murA
- Pseudomonas aeruginosa PAO1: murA
- Synechocystis sp. PCC 6803: murZ

[Cross-references]
- COG: COG0766
- GO: 0008760

[References]
- Marquardt JL et al. Cloning and sequencing of Escherichia coli murZ and purification of its product, a UDP-N-acetylglucosamine enolpyruvyl transferase. J Bacteriol 174:5748-52 (1992) PMID:1512209
